MetaCyc pathway class: Flavone Biosynthesis

ModelSEED biochemistry holds 88 reactions in this class.

Broader classes: Flavonoid Biosynthesis; Phenylpropanoid Derivative Biosynthesis; Secondary Metabolite Biosynthesis

Pathways whose reactions all fall in this class (16):
- acacetin biosynthesis (1 reactions)
- apigenin glycosides biosynthesis (6 reactions)
- baicalein metabolism (6 reactions)
- eriodictyol C-glucosylation (4 reactions)
- isovitexin glycosides biosynthesis (12 reactions)
- luteolin biosynthesis (10 reactions)
- luteolin glycosides biosynthesis (4 reactions)
- luteolin triglucuronide biosynthesis (3 reactions)
- maysin biosynthesis (4 reactions)
- methylquercetin biosynthesis (2 reactions)
- nevadensin biosynthesis (5 reactions)
- pinocembrin C-glucosylation (5 reactions)
- polymethylated quercetin biosynthesis (9 reactions)
- salvigenin biosynthesis (10 reactions)
- vitexin and derivatives biosynthesis (8 reactions)
- wogonin metabolism (3 reactions)